Glutathione S-transferase Mu 3 (GSTM3, UniProt P21266)

Organism: Homo sapiens
EC: 2.5.1.18
Copies in the complex: 2

Reactions catalysed:
Aldophosphamide + Glutathione => 4-Glutathionyl cyclophosphamide + Water

Function:
Conjugation of reduced glutathione to a wide number of exogenous and endogenous hydrophobic electrophiles. May govern uptake and detoxification of both endogenous compounds and xenobiotics at the testis and brain blood barriers.